Automatic matches of the figure's words to Homo sapiens gene names (unchecked): IL18, IL1B, GSDMD, PANX1

Caption: The two signaling arms of the inflammasome-activation cascade.Notes: Signal 1 pathways sense environmental signals via surface Tumor necrosis factor (TNF), Toll-like (TLR) and IL-1 receptors and facilitates transcriptional priming of inflammasome components via the NFκB pathway and upregulates the expression of precursor proteins of IL1β, caspases 1/11(also known as caspase 4), and pro-Nod-like receptors (NLR). Signal 2 facilitates activation of the complex via proteolytic processing and assembly. This arm responds to mechanical stress, activation of a ligand-sensing system within the cytosol or extracellular ATP sensing via Panx1–P2X receptor signalosomes. Upon activation, protease activity of caspases regulates the maturation and release of IL1β and IL18. Recent studies showed that Gasdermin D (GSDMD) is a novel membrane pore-forming protein. Cleaved by inflammatory caspases Casp1 or Casp11(4), GSDMD binds to phosphoinositides in the plasma membrane and oligomerizes to generate membrane pores of ~10–14 nm in diameter. This pore size can allow the passage of mature IL1β, IL18, and caspase 1. The formation of the GSDMD pores also disrupts osmotic potential, resulting in an inflammatory form of cell death known as pyroptosis.Abbreviation: ASC, apoptosis-associate speck-like protein containing a caspase recruitment domain.
Paper: The two faces of pannexins: new roles in inflammation and repair. Helen P Makarenkova, et al. J Inflamm Res. 2018;11:273-288. PMC6016592, F2
Pathway figure: The two faces of pannexins: new roles in inflammation and repair.
